Complex: CACNA1C-PDE8B2 complex
Species: Homo sapiens
Database: CORUM
Description: Both PDE8A and PDE8B are expressed in human heart, but only PDE8A was found in human ventricles. Phosphodiesterase type 8B binds L-type Ca 2+ channels and reduces local cAMP levels and PKA-dependent channel phosphorylation, thereby decreasing L-type Ca 2+-current and abbreviating atrial action potential that promotes atrial fibrillation (AF) persistence. Upregulated PDE8B2 might serve as a novel molecular mechanism of the proarrhythmic reduction of ICa,L in persistent (chronic) AF (cAF) patients (PMID: 36810794). PDE8B2 (Uniprot O95263-2) is a splice variant / isoform of PDE8B.
Functions: 3',5'-cyclic-AMP phosphodiesterase activity; voltage-gated calcium channel activity; L-type voltage-gated calcium channel complex
Disease: Patients with chronic atrial fibrillation (cAF) exhibited a stronger binding of a specific PDE8B2 isoform to the pore-forming Cav1.2alpha1C subunit of LTCC (PMID: 36810794).
Drugs: Inhibition of PDE8 by the PDE inhibitor dipyridamole (DP) activates cAMP signaling and suppresses two major integrins involved in Teff cell adhesion (PMID: 20711499). PF-04957325 is a selective PDE8 inhibitor. Selective PDE8 inhibition enhanced Ser1928 phosphorylation of Cav1.2alpha1C, increased subsarcolemmal cAMP, and rescued the reduced ICa,L, leading to action potential prolongation in cAF atria (PMID: 36810794).
Cell line: human atrial tissue
Purification: coimmunoprecipitation; fluorescent resonance energy transfer; western blot
Reference: PMID 36810794

Subunits (2):
- CACNA1C (calcium voltage-gated channel subunit alpha1 C): Voltage-dependent L-type calcium channel subunit alpha-1C
- PDE8B (phosphodiesterase 8B): High affinity cAMP-specific and IBMX-insensitive 3',5'-cyclic phosphodiesterase 8B
